Pathway figure: BACE1-dependent NRG1/ErbB4 signaling pathway involving in the pathogenies of schizophrenia
Paper: BACE1-Dependent Neuregulin-1 Signaling: An Implication for Schizophrenia. Zhengrong Zhang, et al. Front Mol Neurosci. 2017;10:302. PMC5622153, FIGURE 3
Candidate Homo sapiens genes, from OCR of the figure and alias matching: ERBB4, EGF, BACE1, NRG3, NRG1

Caption: Schematic of BACE1-dependent NRG1/ErbB4 signaling pathway involving in the pathogenies of schizophrenia. Neuregulins (type I, type III Nrg1 and Nrg3) are cleaved by BACE1 and release their EGF-domain into in the extracellular space, through binding the ErbB4 receptors to activate downstream signaling pathway. The NRG1/ErbB4 signaling in neurons can exert an effect on NMDA receptors interacting with PSD-95, which lead to the phosphorylation of PI3K-AKT and ERK molecules. Abnormal NRG1/ErbB4 signaling pathway may contribute to impaired myelination and synaptic function. Meanwhile, intracellular fragment of Nrg1 and ErbB4 are cut off by γ-secretase complex, producing the peptide into the nuclear to regulate neuron development.
